UGT2B4 (Homo sapiens): relations recorded in KEGG
The pairs below are inferred automatically from reactions and complexes. Any citations are for those, not for the pair itself.

UGT2B4 catalyses a step that follows the step catalysed by ENTPD3; EXTL3; GBGT1; GCNT3; GCNT4; PLOD3; PNPT1.
UGT2B4 catalyses a step that precedes the step catalysed by AK3; ENTPD3; ENTPD5; EXTL3; GBGT1; GCNT3; GCNT4; PLOD3; PNPT1.